MNXR149626: flavonoid 3'-monooxygenase

Reaction: kaempferol (MNXM1672) + a reduced flavin (MNXM728238) + O2 (MNXM735438) = quercetin (MNXM620) + an oxidized flavin (MNXM729100) + H2O (WATER)
Not balanced or not checked.
Compounds:
- kaempferol (MNXM1672; chebi:58573), C15H9O6, charge -1, SMILES O=C1C([O-])=C(C2=CC=C(O)C=C2)OC2=C1C(O)=CC(O)=C2
- a reduced flavin (MNXM728238; chebi:62787), C12H11N4O2*, charge 0, SMILES [*]N1C2=CC(C)=C(C)C=C2NC2=C1NC(=O)NC2=O
- O2 (MNXM735438; chebi:15379), O2, charge 0, SMILES O=O
- quercetin (MNXM620; chebi:57694), C15H9O7, charge -1, SMILES O=C1C(O)=C(C2=CC(O)=C(O)C=C2)OC2=C1C(O)=CC([O-])=C2
- an oxidized flavin (MNXM729100; chebi:60531), C12H8N4O2*, charge -1, SMILES [*]N1C2=CC(C)=C(C)C=C2N=C2C(=O)[N-]C(=O)N=C21
- H2O (WATER; mnx:WATER), H2O, charge 0, SMILES [H]O[H]
EC numbers: 1.14.14.82 (flavonoid 3'-monooxygenase)

The same reaction in each source database:
- MetaCyc RXN-12510: kaempferol + a reduced [NADPH-hemoprotein reductase] + dioxygen => quercetin + an oxidized [NADPH-hemoprotein reductase] + H2O
